SEC14 (SGD:S000004684)
Organism: Saccharomyces cerevisiae S288C
Type: Gene Ontology causal activity model

Annotated activities:
- SEC14 acts in negative regulation of phosphatidylcholine biosynthetic process [PMID 7816798]
- SEC14 acts in phospholipid transport [PMID 10848624]
- SEC14 acts in ascospore formation [PMID 14528019]
- SEC14 acts in negative regulation of phosphatidylglycerol biosynthetic process [PMID 12869188]
- SEC14 acts in phosphatidylinositol metabolic process [PMID 10567405]
- SEC14 acts in Golgi to plasma membrane protein transport [PMID 6754086]
- SEC14 acts in Golgi to vacuole transport [PMID 18753406]
- SEC14 acts in Golgi vesicle budding [PMID 9553090]
- SEC14 has phosphatidylcholine intramembrane carrier activity [PMID 10488334]
- SEC14 has phosphatidylinositol transfer activity [PMID 2407740]
Other statements:
- SEC14 (located in Golgi apparatus) [PMID 1997207]
- SEC14 (located in Golgi membrane) [PMID 7816798]
- SEC14 (located in cytoplasm) [PMID 1997207]
- SEC14 (located in cytosol) [PMID 12869188]